Pathway: UDP-N-acetyl-alpha-D-glucosamine biosynthesis
Organism: Pseudomonas savastanoi pv. phaseolicola (strain 1448A / Race 6) (Pseudomonas syringae pv. phaseolicola (strain 1448A / Race 6))

Class: Nucleotide-sugar biosynthesis

Sub-pathway: N-acetyl-alpha-D-glucosamine 1-phosphate from alpha-D-glucosamine 6-phosphate (route II)
Step 2 of 2: Bifunctional protein GlmU, gene glmU (PSPPH_5205), UniProt Q48BG7, EC 2.7.7.23, 2.3.1.157
  alpha-D-glucosamine 1-phosphate + acetyl-CoA = N-acetyl-alpha-D-glucosamine 1-phosphate + CoA + H(+) [RHEA:13725]
  N-acetyl-alpha-D-glucosamine 1-phosphate + UTP + H(+) = UDP-N-acetyl-alpha-D-glucosamine + diphosphate [RHEA:13509]
  Cofactors: Mg(2+)
  Location: Cytoplasm
  Function: Catalyzes the last two sequential reactions in the de novo biosynthetic pathway for UDP-N-acetylglucosamine (UDP-GlcNAc). The C-terminal domain catalyzes the transfer of acetyl group from acetyl coenzyme A to glucosamine-1-phosphate (GlcN-1-P) to produce N-acetylglucosamine-1-phosphate (GlcNAc-1-P), which is converted into UDP-GlcNAc by the transfer of uridine 5-monophosphate (from uridine 5-triphosphate), a reaction catalyzed by the N-terminal domain.
  Evidence for the pathway: by sequence model

Sub-pathway: UDP-N-acetyl-alpha-D-glucosamine from N-acetyl-alpha-D-glucosamine 1-phosphate
Step 1 of 1: Bifunctional protein GlmU, gene glmU (PSPPH_5205), UniProt Q48BG7, EC 2.7.7.23, 2.3.1.157
  alpha-D-glucosamine 1-phosphate + acetyl-CoA = N-acetyl-alpha-D-glucosamine 1-phosphate + CoA + H(+) [RHEA:13725]
  N-acetyl-alpha-D-glucosamine 1-phosphate + UTP + H(+) = UDP-N-acetyl-alpha-D-glucosamine + diphosphate [RHEA:13509]
  Cofactors: Mg(2+)
  Location: Cytoplasm
  Function: Catalyzes the last two sequential reactions in the de novo biosynthetic pathway for UDP-N-acetylglucosamine (UDP-GlcNAc). The C-terminal domain catalyzes the transfer of acetyl group from acetyl coenzyme A to glucosamine-1-phosphate (GlcN-1-P) to produce N-acetylglucosamine-1-phosphate (GlcNAc-1-P), which is converted into UDP-GlcNAc by the transfer of uridine 5-monophosphate (from uridine 5-triphosphate), a reaction catalyzed by the N-terminal domain.
  Evidence for the pathway: by sequence model
